Disease: Mosaic variegated aneuploidy syndrome
KEGG disease H01288
Category: Chromosomal abnormality

Mosaic variegated aneuploidy syndrome (MVA) is a rare autosomal recessive disorder characterized by mosaic aneuploidies, diverse phenotypic abnormalities and predisposition to cancer. MVA is due to defective cell division, leading to aberrant disjunction of chromosomes during mitosis. It has been reported that mutations of the BUB1B, CEP57, and TRIP13 genes cause MVA.

## Genes
- (MVA1/PCS) BUB1B (BUB1 mitotic checkpoint serine/threonine kinase B)
- (MVA2) CEP57 (centrosomal protein 57)
- (MVA3) TRIP13 (thyroid hormone receptor interactor 13)
- (MVA4) CENATAC (centrosomal AT-AC splicing factor)
- (MVA7) MAD1L1 (mitotic arrest deficient 1 like 1)

## Pathways
- Cell cycle (hsa04110)

## Networks
- Regulation of kinetochore-microtubule interactions (nt06515)

## Subgroups
- Premature chromatid separation trait (PCS)

## Classification
- Human diseases in ICD-11 classification > 20 Developmental anomalies > Chromosomal anomalies, excluding gene mutations > LD7Y  Other specified chromosomal anomalies, excluding gene mutations
- Pathway-based classification of diseases > Cellular process > nt06515  Regulation of kinetochore-microtubule interactions

## Cross-references
- ICD-11: LD7Y
- MeSH: C536987
- OMIM: 257300 614114 617598 620153 620189 176430

## References
- Hanks S et al. Constitutional aneuploidy and cancer predisposition caused by biallelic mutations in BUB1B. Nat Genet 36:1159-61 (2004) PMID:15475955 [MVA1]
- Snape K et al. Mutations in CEP57 cause mosaic variegated aneuploidy syndrome. Nat Genet 43:527-9 (2011) PMID:21552266 [MVA2]
- Yost S et al. Biallelic TRIP13 mutations predispose to Wilms tumor and chromosome missegregation. Nat Genet 49:1148-1151 (2017) PMID:28553959 [MVA3]
- de Wolf B et al. Chromosomal instability by mutations in the novel minor spliceosome component CENATAC. EMBO J 40:e106536 (2021) PMID:34009673 [MVA4]
- Villarroya-Beltri C et al. Biallelic germline mutations in MAD1L1 induce a syndrome of aneuploidy with high tumor susceptibility. Sci Adv 8:eabq5914 (2022) PMID:36322655 [MVA7]
- Kajii T and Asamoto A. Prenatal diagnosis of a heterozygous carrier of premature chromatid separation (PCS) trait. Am J Med Genet A 126A:432 (2004) PMID:15098245 [PCS]
- Yamaguchi T et al. Prenatal diagnosis of premature chromatid separation/mosaic variegated aneuploidy (PCS/MVA) syndrome. J Obstet Gynaecol Res 44:1313-1317 (2018) PMID:29673003 [PCS/MVA]
